Khajanchi2017 - Uniform Persistence and Global Stability for a Brain Tumor and Immune System Interaction (BioModels BIOMD0000000921)

Organism: Homo sapiens
Publication: doi:10.1142/S1793048017500114

This paper describes the synergistic interaction between the growth of malignant gliomas and the immune system interactions using a system of coupled ordinary di®erential equations (ODEs). The proposed mathematical model comprises the interaction of glioma cells, macrophages, activated Cytotoxic T-Lymphocytes (CTLs), the immunosuppressive factor TGF- and the immuno-stimulatory factor IFN-. The dynamical behavior of the proposed system both analytically and numerically is investigated from the point of view of stability. By constructing Lyapunov functions, the global behavior of the glioma-free and the interior equilibrium point have been analyzed under some assumptions. Finally, we perform numerical simulations in order to illustrate our analytical ¯ndings by varying the system parameters.

Compartments: compartment (size 1)

Species
- G: initial 100000; BTO:0000526
- M: initial 100000; BTO:0000801
- C_T: initial 1; NCIT:C12543
- T_beta: initial 5000; NCIT:C30098
- I_gamma: initial 9000; NCIT:C20496

Reactions
1. The rate of change of glioma whose growth follows the logistic fashion without any immune intervention: (nothing) => G
   rate = compartment * Function_for_The_rate_of_change_of_glioma_whose_growth_follows_the_logistic_fashion_without_any_immune_intervention(r1, G, G_max)
   PW:0000711
2. Elimination of glioma due to interaction with CTL and macrophage: G => (nothing)
   modifiers: T_beta (lowers the rate), M (raises the rate), C_T (raises the rate)
   rate = compartment * Function_for_Elimination_of_glioma_due_to_interaction_with_CTL_and_macrophage(T_beta, e1, alpha1, M, alpha2, C_T, G, k1)
   BTO:0000526
3. Logistic growth term for macrophage: (nothing) => M
   rate = compartment * Function_for_logistic_growth_term_for_macrophage(r2, M, M_max)
   GO:0061517
4. The proliferative enhancement effect of macrophagesby IFN-gama and negative effect of TGF-beta: (nothing) => M
   modifiers: I_gamma (raises the rate), T_beta (lowers the rate)
   rate = compartment * Function_for_The_proliferative_enhancement_effect_of_macrophagesby_IFN_gama_and_negative_effect_of_TGF_beta(a1, I_gamma, k4, T_beta, e2)
   GO:0061517
5. The limited interaction between glioma and macrophage: M => (nothing)
   modifier: G (raises the rate)
   rate = compartment * Function_for_The_limited_interaction_between_glioma_and_macrophage(alpha3, G, k2, M)
   GO:0002281
6. The rate of change of CTL whose stimulation is followed by glioma cell: (nothing) => C_T
   modifiers: G, T_beta
   rate = compartment * Function_for_The_rate_of_change_of_CTL_whose_stimulation_is_followed_by_glioma_cell(a2, G, k5, T_beta)
   GO:0043319
7. The natural death of CTL: C_T => (nothing)
   rate = compartment * Function_The_natural_death_of_CTL(mu1, C_T)
   GO:1902483
8. Clearance of CTL due to their interaction with glioma cells: C_T => (nothing)
   modifier: G (raises the rate)
   rate = compartment * Function_for_Clearance_of_CTL_due_to_their_interaction_with_glioma_cells(alpha4, G, k3, C_T)
   GO:0043316
9. Natural production of bioactive TGF- beta in the central nervous system: (nothing) => T_beta
   rate = compartment * Function_for_Natural_production_of_bioactive_TGF__beta_in_the_central_nervous_system(s1)
   GO:0071604
10. Glioma secrete the cytokine TGF-beta to suppress the immune activity: (nothing) => T_beta
   modifier: G (raises the rate)
   rate = compartment * Function_for_Glioma_secrete_the_cytokine_TGF_beta_to_suppress_the_immune_activity(b1, G)
   BTO:0000526
11. The degradation of TGF-beta: T_beta => (nothing)
   rate = compartment * function_for_The_degradation_of_TGF_beta(mu2, T_beta)
   GO:1901389
12. Linear production of interferon gamma by CTL: (nothing) => I_gamma
   modifier: C_T (raises the rate)
   rate = compartment * Function_for_linear_production_of_inteferon_gamma_by_CTL(b2, C_T)
   GO:0032609
13. Decay term of IFN-gamma: I_gamma => (nothing)
   rate = compartment * Function_for_Decay_term_of_IFN_gamma(mu3, I_gamma)
   GO:1902714

Functions
- Function_for_The_limited_interaction_between_glioma_and_macrophage(alpha3, G, k2, M) = alpha3 * G / (G + k2) * M
- Function_The_natural_death_of_CTL(mu_1, C_T) = mu_1 * C_T
- Function_for_Decay_term_of_IFN_gamma(mu3, I_gamma) = mu3 * I_gamma
- function_for_The_degradation_of_TGF_beta(mu2, T_beta) = mu2 * T_beta
- Function_for_The_proliferative_enhancement_effect_of_macrophagesby_IFN_gama_and_negative_effect_of_TGF_beta(a1, I_gamma, k4, T_beta, e2) = a1 * I_gamma / (k4 + I_gamma) * 1 / (T_beta + e2)
- Function_for_Natural_production_of_bioactive_TGF__beta_in_the_central_nervous_system(s1) = s1
- Function_for_linear_production_of_inteferon_gamma_by_CTL(b2, C_T) = b2 * C_T
- Function_for_Clearance_of_CTL_due_to_their_interaction_with_glioma_cells(alpha4, G, k3, C_T) = alpha4 * G / (G + k3) * C_T
- Function_for_Glioma_secrete_the_cytokine_TGF_beta_to_suppress_the_immune_activity(b1, G) = b1 * G
- Function_for_Elimination_of_glioma_due_to_interaction_with_CTL_and_macrophage(T_beta, e1, alpha1, M, alpha2, C_T, G, k1) = 1 / (T_beta + e1) * (alpha1 * M + alpha2 * C_T) * G / (G + k1)
- Function_for_The_rate_of_change_of_glioma_whose_growth_follows_the_logistic_fashion_without_any_immune_intervention(r1, G, G_max) = r1 * G * (1 - G / G_max)
- Function_for_The_rate_of_change_of_CTL_whose_stimulation_is_followed_by_glioma_cell(a2, G, k5, T_beta) = a2 * G / (k5 + T_beta)
- Function_for_logistic_growth_term_for_macrophage(r2, M, M_max) = r2 * M * (1 - M / M_max)

Parameters
r1 = 0.01; G_max = 882650; e1 = 10000; alpha1 = 1.5; alpha2 = 0.12; k1 = 27000; r2 = 0.3307; m1 = 1e+06; a1 = 0.1163; k4 = 10500; e2 = 10000; alpha3 = 0.0194
k2 = 27000; a2 = 0; k5 = 2000; mu1 = 0.007; alpha4 = 0.1694; k3 = 334450; s1 = 63305; b1 = 5.75e-06; mu2 = 6.93; b2 = 0.000102; mu3 = 0.102; M_max = 1